# PIP2
Type: metabolite

Targets:
1. HCN2 [Hcn2] (activator; pEC50 5.0; mouse; PMID 17074978)
2. IP3R1 [ITPR1] (antagonist, non-selective; human; μM range)
3. Kir2.1 [Kcnj2] (activator, agonist; mouse; PMID 15980413, 9486652, 11172809)
4. Kir3.1 (activator, agonist; pKd 6.3; unknown; PMID 9486652)
5. Kir3.2 (activator, agonist; pKd 6.3; unknown; PMID 9486652)
6. Kir3.3 [KCNJ9] (activator, non-selective; human; PMID 8688080)
7. Kir3.4 [KCNJ5] (activator, non-selective; human; PMID 8688080, 9804555)
8. Kv7.2 [KCNQ2] (activator; pEC50 3.7; human; PMID 16251430)
9. Kv7.4 [KCNQ4] (activator; pEC50 3.7; human; PMID 16251430)
10. PLD2 [PLD2] (activator, activation, non-selective; human; PMID 9582313)
11. TRPM2 [TRPM2] (activator, activation; human; PMID 22847436)
12. TRPM4 [TRPM4] (activator, agonist; pEC50 5.3; human; PMID 16424899)
13. TRPM4 [Trpm4] (activator, agonist; pEC50 5.2; mouse; PMID 16186107)
14. TRPM7 [Trpm7] (activator, agonist; rat; PMID 11941371)